Curated chemical-gene interactions, Comparative Toxicogenomics Database (part 1 of 4)
Organism: Rattus norvegicus

The compound results in increased expression of mRNA:
- Bad, Bax, Casp3, Cat, Cyp1a1, Ikbkb, Il1b, Il6, Nfe2l2, Ptgs2, Rela, Sod2 (PMID 28389379)
- Acta2, Col1a1, Ercc1, Gsr, Ifng, Igf1r, Nlrp3, S100a4, Tgfb1, Tlr4, Tnf (PMID 33275451)
- Ccl4, Ccl7, Cxcl1, Cxcl9, Hmox1, Nqo1, Spp1 (PMID 26618301)

The compound results in increased expression of protein:
- Bax, Casp3, Cat, Cdkn1a, CXCL8, Cyp1a1, Ercc5, Ikbkb, Il1b, Il6, Lig1, Lig4, Nbn, Nqo1, Prkdc, Ptgs2, Rad51, Sod2, Tp53, Tp53bp1, Xrcc1, Xrcc4, Xrcc5, Xrcc6 (PMID 28389379)
- Ifng, Il1a, Tnf (PMID 33275451)
- Alb, Gpt (PMID 39073095)

The compound results in decreased expression of mRNA:
- Bcl2, Keap1, Nfkbia (PMID 28389379)
- Nfe2l2, Sod2 (PMID 33275451)
- Ccr7 (PMID 26618301)
- Cx3cr1 (PMID 27777102)

The compound results in decreased expression of protein:
- Bcl2, Cdk4, Keap1, Nfkbia (PMID 28389379)
- Il10 (PMID 33275451)

The compound affects the expression of mRNA:
- Ccl2, Il16, Il1b, Tnf (PMID 26618301)

The compound results in increased phosphorylation of protein:
- Atm (PMID 28389379)

The compound results in increased activity of protein:
- Cat (PMID 39073095)

The compound results in increased cleavage of protein:
- Parp1 (PMID 28389379)

Interactions in context:
- [the compound results in increased abundance of Ozone] which results in increased expression of A2M mRNA (PMID 33317425)
- [the compound results in increased abundance of Ozone] which results in increased expression of A2M protein (PMID 33317425)
- [the compound results in increased abundance of Particulate Matter] which results in increased expression of A2M mRNA (PMID 28106813)
- [the compound results in increased abundance of Particulate Matter] which results in decreased expression of ABCA17 mRNA (PMID 28106813)
- [the compound results in increased abundance of Particulate Matter] which results in decreased expression of ABCA8 mRNA (PMID 28106813)
- [the compound results in increased abundance of Ozone] which results in decreased expression of ABCB11 mRNA (PMID 36412511)
- [the compound results in increased abundance of Particulate Matter] which results in decreased expression of ABCB7 mRNA (PMID 28106813)
- [the compound results in increased abundance of Particulate Matter] which results in increased expression of ABHD3 mRNA (PMID 28106813)
- [the compound results in increased abundance of Particulate Matter] which results in decreased expression of ABLIM2 mRNA (PMID 28106813)
- [the compound results in increased abundance of Particulate Matter] which results in increased expression of ACAD8 mRNA (PMID 28106813)
- [Vehicle Emissions results in increased abundance of the compound] which results in decreased expression of ACE mRNA (PMID 38466202)
- [the compound results in increased abundance of Ozone] which results in increased expression of ACER3 mRNA (PMID 37871705)
- [the compound results in increased abundance of Particulate Matter] which results in increased expression of ACTN2 mRNA (PMID 28106813)
- [the compound results in increased abundance of Particulate Matter] which results in increased expression of ADAM28 mRNA (PMID 28106813)
- [the compound results in increased abundance of Particulate Matter] which results in decreased expression of ADCY9 mRNA (PMID 28106813)
- [the compound results in increased abundance of Particulate Matter] which results in increased expression of ADH7 mRNA (PMID 28106813)
- [[the compound results in increased abundance of Ozone] which co-treated with Dietary Fats] results in increased expression of ADRB2 mRNA (PMID 36412511)
- [the compound results in increased abundance of Particulate Matter] which results in decreased expression of AFP mRNA (PMID 28106813)
- [the compound results in increased abundance of Ozone] which results in increased expression of AKAP8L mRNA (PMID 37871705)
- [the compound results in increased abundance of Particulate Matter] which results in decreased expression of ALAS2 mRNA (PMID 28106813)
- [the compound results in increased abundance of Particulate Matter] which results in increased expression of ALB protein (PMID 25119738)
- [the compound results in increased abundance of Ozone] which results in decreased expression of ALDH1A2 mRNA (PMID 37871705)
- [the compound results in increased abundance of Particulate Matter] which results in decreased expression of ALPL mRNA (PMID 33194559)
- [the compound results in increased abundance of Particulate Matter] which results in decreased expression of ANKRD44 mRNA (PMID 28106813)
- [the compound results in increased abundance of Particulate Matter] which results in increased expression of AP3S1 mRNA (PMID 28106813)
- [Coal Ash results in increased abundance of the compound] which results in decreased expression of AR mRNA (PMID 35867597)
- [Coal Ash results in increased abundance of the compound] which results in increased expression of AREG mRNA (PMID 35867597)
- [[Vehicle Emissions results in increased abundance of the compound] which results in increased abundance of Particulate Matter] which results in increased expression of AREG mRNA (PMID 35867597)
- [the compound results in increased abundance of Ozone] which results in increased expression of ARGLU1 mRNA (PMID 37871705)
- [the compound results in increased abundance of Particulate Matter] which results in decreased expression of ARID4B mRNA (PMID 33194559)
- [the compound results in increased abundance of Particulate Matter] which results in decreased expression of ARRB1 mRNA (PMID 28106813)
- [the compound results in increased abundance of Particulate Matter] which results in decreased expression of ART4 mRNA (PMID 28106813)
- [the compound results in increased abundance of Particulate Matter] which results in decreased expression of ASB7 mRNA (PMID 28106813)
- [the compound results in increased abundance of Particulate Matter] which results in increased expression of ATG4C mRNA (PMID 28106813)
- [the compound results in increased abundance of Particulate Matter] which results in decreased expression of ATP2C2 mRNA (PMID 28106813)
- [the compound results in increased abundance of Particulate Matter] which results in decreased expression of ATP6V0A4 mRNA (PMID 28106813)
- [the compound results in increased abundance of Particulate Matter] which results in increased expression of AURKB mRNA (PMID 28106813)
- [the compound results in increased abundance of Particulate Matter] which results in increased expression of B3GNT5 mRNA (PMID 28106813)
- [the compound results in increased abundance of Particulate Matter] which results in decreased expression of BAAT mRNA (PMID 28106813)
- [the compound results in increased abundance of Ozone] which results in increased phosphorylation of BAD protein (PMID 37088303)
- the compound results in increased expression of and results in decreased phosphorylation of BAD protein (PMID 28389379)
- [Coal Ash results in increased abundance of the compound] which results in decreased expression of BAD mRNA (PMID 35867597)
- [Vehicle Emissions results in increased abundance of the compound] which results in decreased expression of BAD mRNA (PMID 38466202)
- [Vehicle Emissions results in increased abundance of the compound] which results in increased expression of BCL2 mRNA (PMID 38466202)
- [the compound results in increased abundance of Ozone] which results in increased expression of BCL2L1 mRNA (PMID 37088303)
- [the compound results in increased abundance of Ozone] which results in decreased expression of BDNF mRNA (PMID 37047376)
- [Coal Ash results in increased abundance of the compound] which results in decreased expression of BDNF mRNA (PMID 35867597)
- [the compound results in increased abundance of Particulate Matter] which results in decreased expression of BIRC6 mRNA (PMID 33194559)
- [the compound results in increased abundance of Particulate Matter] which results in increased expression of BMAL1 mRNA (PMID 28106813)
- [the compound results in increased abundance of Particulate Matter] which results in decreased expression of BMP3 mRNA (PMID 28106813)
- [the compound results in increased abundance of Particulate Matter] which results in increased expression of BPIFA1 mRNA (PMID 28106813)
- [the compound results in increased abundance of Particulate Matter] which results in increased expression of BPIFB1 mRNA (PMID 28106813)
- [the compound results in increased abundance of [Particulate Matter co-treated with Ozone]] which results in increased expression of BRCA2 mRNA (PMID 36423397)
- [the compound results in increased abundance of Particulate Matter] which results in decreased expression of C10H16ORF89 mRNA (PMID 28106813)
- [the compound results in increased abundance of Ozone] which results in decreased expression of C10H17ORF58 mRNA (PMID 37871705)
- [the compound results in increased abundance of Ozone] which results in decreased expression of C1R mRNA (PMID 37871705)
- [the compound results in increased abundance of Ozone] which results in decreased expression of C1S mRNA (PMID 37871705)
- [the compound results in increased abundance of Particulate Matter] which results in decreased expression of C5AR2 mRNA (PMID 28106813)
- [the compound results in increased abundance of Particulate Matter] which results in decreased expression of C6 mRNA (PMID 28106813)
- [the compound results in increased abundance of Particulate Matter] which results in increased expression of C9 mRNA (PMID 28106813)
- [the compound results in increased abundance of Particulate Matter] which results in decreased expression of CABLES1 mRNA (PMID 28106813)
- [the compound results in increased abundance of Particulate Matter] which results in decreased expression of CACNA1H mRNA (PMID 28106813)
- [the compound results in increased abundance of Ozone] which results in decreased expression of CALHM2 mRNA (PMID 37871705)
- [the compound results in increased abundance of Particulate Matter] which results in increased expression of CAR3 mRNA (PMID 28106813)
- [the compound results in increased abundance of Particulate Matter] which results in decreased expression of CAR4 mRNA (PMID 33194559)
- [the compound results in increased abundance of Ozone] which results in increased activity of CASP3 protein (PMID 24967006)
- [the compound results in increased abundance of Ozone] which results in increased expression of CASP3 protein (PMID 34790285)
- the compound results in increased expression of and results in increased activity of CASP3 protein (PMID 28389379)
- [Vehicle Emissions results in increased abundance of the compound] which results in increased expression of CAT mRNA (PMID 38466202)
- [the compound results in increased abundance of Particulate Matter] which results in increased expression of CAV3 mRNA (PMID 28106813)
- [the compound results in increased abundance of Ozone] which results in increased expression of CCAR1 mRNA (PMID 37871705)
- [the compound results in increased abundance of Particulate Matter] which results in decreased expression of CCDC129 mRNA (PMID 28106813)
- [the compound results in increased abundance of Particulate Matter] which results in decreased expression of CCDC6 mRNA (PMID 28106813)
- [the compound results in increased abundance of Particulate Matter] which results in decreased expression of CCDC9B mRNA (PMID 28106813)
- [the compound results in increased abundance of Particulate Matter] which results in increased expression of CCL19 mRNA (PMID 28106813)
- [the compound results in increased abundance of Particulate Matter] which results in increased expression of CCL2 mRNA (PMID 28106813)
- [the compound results in increased abundance of Particulate Matter] which results in increased expression of CCL20 mRNA (PMID 28106813)
- the compound results in decreased expression of and results in decreased phosphorylation of CCND1 protein (PMID 28389379)
- [the compound results in increased abundance of Ozone] which results in increased expression of CCND2 protein (PMID 24967006)
- [the compound results in increased abundance of Particulate Matter] which results in increased expression of CCR6 mRNA (PMID 28106813)
- [the compound results in increased abundance of Particulate Matter] which results in increased expression of CD177 mRNA (PMID 28106813)
- [the compound results in increased abundance of Particulate Matter] which results in decreased expression of CD300C2 mRNA (PMID 28106813)
- [the compound results in increased abundance of Particulate Matter] which results in decreased expression of CD300LG mRNA (PMID 28106813)
- [the compound results in increased abundance of Particulate Matter] which results in decreased expression of CD33 mRNA (PMID 28106813)
- [the compound results in increased abundance of Particulate Matter] which results in decreased expression of CD52 mRNA (PMID 28106813)
- [the compound results in increased abundance of Particulate Matter] which results in decreased expression of CDC25B mRNA (PMID 28106813)
- [the compound co-treated with Particulate Matter deficiency] results in decreased expression of CDH1 protein (PMID 34852269)
- [the compound results in increased abundance of Particulate Matter] which results in decreased expression of CDH1 protein (PMID 34852269)
- [the compound results in increased abundance of Particulate Matter] which results in increased expression of CDH26 mRNA (PMID 28106813)
- [the compound results in increased abundance of Particulate Matter] which affects the expression of CEACAM11 mRNA (PMID 28106813)
- [the compound results in increased abundance of Particulate Matter] which affects the expression of CEACAM12 mRNA (PMID 28106813)
- [[the compound results in increased abundance of Ozone] which co-treated with Metyrapone] results in increased expression of CEBPB mRNA (PMID 37088303)
- [the compound results in increased abundance of Ozone] which results in increased expression of CEBPB mRNA (PMID 37088303)
- [the compound results in increased abundance of Particulate Matter] which results in increased expression of CFAP161 mRNA (PMID 28106813)
- [the compound results in increased abundance of Particulate Matter] which results in increased expression of CFI mRNA (PMID 28106813)
- [the compound results in increased abundance of Particulate Matter] which results in decreased expression of CGM4 mRNA (PMID 28106813)
- [the compound results in increased abundance of Particulate Matter] which results in increased expression of CHODL mRNA (PMID 28106813)
- [the compound results in increased abundance of Particulate Matter] which results in increased expression of CHRM3 mRNA (PMID 39019094)
- [the compound results in increased abundance of Particulate Matter] which results in increased expression of CHRM3 protein (PMID 39019094)
- U 0126 inhibits the reaction [[the compound results in increased abundance of Particulate Matter] which results in increased expression of CHRM3 mRNA] (PMID 39019094)
- U 0126 inhibits the reaction [[the compound results in increased abundance of Particulate Matter] which results in increased expression of CHRM3 protein] (PMID 39019094)
- [the compound results in increased abundance of Particulate Matter] which results in increased expression of CKM mRNA (PMID 28106813)
- [the compound results in increased abundance of Particulate Matter] which results in increased expression of CLCA3 mRNA (PMID 28106813)
- [the compound results in increased abundance of Particulate Matter] which results in decreased expression of CNTNAP3 mRNA (PMID 28106813)
- [the compound results in increased abundance of Particulate Matter] which results in decreased expression of COLGALT2 mRNA (PMID 28106813)
- [the compound results in increased abundance of Particulate Matter] which results in decreased expression of CORO6 mRNA (PMID 28106813)
- [the compound results in increased abundance of Particulate Matter] which results in decreased expression of COX4I1 mRNA (PMID 30807911)
- [the compound results in increased abundance of Particulate Matter] which results in increased expression of COX6A2 mRNA (PMID 28106813)
- [the compound results in increased abundance of Particulate Matter] which results in decreased expression of CPNE2 mRNA (PMID 33194559)
- [the compound results in increased abundance of Ozone] which results in decreased expression of CPT2 mRNA (PMID 36412511)
- [the compound results in increased abundance of Ozone] which results in increased expression of CRP protein (PMID 33317425)
- [the compound results in increased abundance of Particulate Matter] which results in increased expression of CRP mRNA (PMID 28106813)
- [the compound results in increased abundance of Particulate Matter] which results in increased expression of CRY1 mRNA (PMID 28106813)
- [the compound results in increased abundance of Particulate Matter] which results in decreased expression of CRY2 mRNA (PMID 28106813)
- [the compound results in increased abundance of Particulate Matter] which affects the activity of CS protein (PMID 30807911)
- [the compound results in increased abundance of Particulate Matter] which results in decreased expression of CTIF mRNA (PMID 28106813)
- [the compound results in increased abundance of Particulate Matter] which results in increased expression of CTRB1 mRNA (PMID 28106813)
- [the compound results in increased abundance of Particulate Matter] which affects the expression of CTSML1 mRNA (PMID 28106813)
- [the compound results in increased abundance of Particulate Matter] which affects the expression of CTSQ mRNA (PMID 28106813)
- [the compound results in increased abundance of Particulate Matter] which affects the expression of CTSQL2 mRNA (PMID 28106813)
- [the compound results in increased abundance of Particulate Matter] which affects the expression of CTSR mRNA (PMID 28106813)
- [the compound results in increased abundance of Particulate Matter] which results in increased expression of CTSW mRNA (PMID 28106813)
- [the compound results in increased abundance of [Particulate Matter co-treated with Ozone]] which results in increased expression of CXCL1 mRNA (PMID 36423397)
- [the compound results in increased abundance of Particulate Matter] which results in increased expression of CXCL1 mRNA (PMID 28106813)
- [Coal Ash results in increased abundance of the compound] which results in increased expression of CXCL1 mRNA (PMID 35867597)
- [Coal Ash results in increased abundance of the compound] which results in increased expression of CXCL1 protein (PMID 35867597)
- [[Vehicle Emissions results in increased abundance of the compound] which results in increased abundance of Particulate Matter] which results in increased expression of CXCL1 mRNA (PMID 35867597)
- [[Vehicle Emissions results in increased abundance of the compound] which results in increased abundance of Particulate Matter] which results in increased expression of CXCL1 protein (PMID 35867597)
- [the compound results in increased abundance of Particulate Matter] which results in increased expression of CXCL13 mRNA (PMID 28106813)
- [the compound results in increased abundance of Particulate Matter] which results in increased expression of CXCL14 mRNA (PMID 28106813)
- [the compound results in increased abundance of Particulate Matter] which results in increased expression of CXCL2 mRNA (PMID 25119738, 28106813)
- [the compound results in increased abundance of Particulate Matter] which results in increased expression of CXCL2 protein (PMID 25119738)
- [Coal Ash results in increased abundance of the compound] which results in increased expression of CXCL2 mRNA (PMID 35867597)
- [[Vehicle Emissions results in increased abundance of the compound] which results in increased abundance of Particulate Matter] which results in increased expression of CXCL2 mRNA (PMID 35867597)
- [the compound results in increased abundance of Particulate Matter] which results in increased expression of CXCL6 mRNA (PMID 28106813)
- [the compound results in increased abundance of Particulate Matter] which results in decreased expression of CYP26B1 mRNA (PMID 28106813)
- [the compound results in increased abundance of Ozone] which results in decreased expression of CYP27A1 mRNA (PMID 36412511)
- [the compound results in increased abundance of Particulate Matter] which results in decreased expression of CYP2B2 mRNA (PMID 28106813)
- [the compound results in increased abundance of Particulate Matter] which results in decreased expression of DBP mRNA (PMID 28106813)
- [the compound results in increased abundance of Particulate Matter] which results in decreased expression of DCBLD2 mRNA (PMID 28106813)
- 4-phenylbutyric acid inhibits the reaction [[the compound results in increased abundance of Particulate Matter] which results in increased expression of DDIT3 protein] (PMID 39442789)
- [the compound results in increased abundance of Particulate Matter] which results in increased expression of DDIT3 protein (PMID 39442789)
- [the compound results in increased abundance of Particulate Matter] which results in decreased expression of DDIT4 mRNA (PMID 28106813)
- [the compound results in increased abundance of Ozone] which results in decreased expression of DDR1 mRNA (PMID 37871705)
- [the compound results in increased abundance of Particulate Matter] which results in decreased expression of DDX60 mRNA (PMID 28106813)
- [the compound results in increased abundance of Particulate Matter] which results in increased expression of DEFB5 mRNA (PMID 28106813)
- [the compound results in increased abundance of Particulate Matter] which results in decreased expression of DEPP1 mRNA (PMID 28106813)
- [the compound results in increased abundance of Particulate Matter] which results in decreased expression of DLK1 mRNA (PMID 28106813)
- [the compound results in increased abundance of Particulate Matter] which results in increased expression of DMBT1 mRNA (PMID 28106813)
- [the compound results in increased abundance of Particulate Matter] which results in increased expression of DNMT1 mRNA (PMID 30245447)
- [the compound results in increased abundance of Particulate Matter] which results in increased expression of DNMT1 protein (PMID 30245447)
- [the compound results in increased abundance of Particulate Matter] which results in increased expression of DNMT3B mRNA (PMID 30245447)
- [the compound results in increased abundance of Particulate Matter] which results in increased expression of DNMT3B protein (PMID 30245447)
- [the compound results in increased abundance of Particulate Matter] which results in decreased expression of DNPH1 mRNA (PMID 28106813)
- [the compound results in increased abundance of Ozone] which results in decreased expression of DOK1 mRNA (PMID 37088303)
- [the compound results in increased abundance of Particulate Matter] which results in decreased expression of DOS mRNA (PMID 28106813)
- [the compound results in increased abundance of Particulate Matter] which results in decreased expression of DPEP3 mRNA (PMID 28106813)
- [the compound results in increased abundance of Ozone] which results in increased expression of DUSP14L1 mRNA (PMID 37088303)
- [the compound results in increased abundance of Particulate Matter] which results in decreased expression of DUSP4 mRNA (PMID 28106813)
- [Coal Ash results in increased abundance of the compound] which results in decreased expression of EEF1A1 mRNA (PMID 35867597)
- [the compound results in increased abundance of Particulate Matter] which results in increased expression of EGR2 mRNA (PMID 29632393)
- [the compound results in increased abundance of [Particulate Matter co-treated with Ozone]] which results in decreased methylation of ERCC1 gene (PMID 36423397)
- [the compound results in increased abundance of [Particulate Matter co-treated with Ozone]] which results in increased expression of ERCC1 mRNA (PMID 36423397)
- [the compound results in increased abundance of [Particulate Matter co-treated with Ozone]] which results in increased expression of ERCC6 mRNA (PMID 36423397)
- [the compound results in increased abundance of Particulate Matter] which results in decreased expression of ESR1 mRNA (PMID 30245447)
- [the compound results in increased abundance of Particulate Matter] which results in decreased expression of ESR1 protein (PMID 30245447)
- [the compound results in increased abundance of Particulate Matter] which results in increased methylation of ESR1 promoter (PMID 30245447)
- [the compound results in increased abundance of Particulate Matter] which results in increased expression of EXD1 mRNA (PMID 28106813)
- [the compound results in increased abundance of Particulate Matter] which results in increased expression of F13A1 mRNA (PMID 28106813)
- [the compound results in increased abundance of Particulate Matter] which results in increased expression of F3 mRNA (PMID 25119738)
- [the compound results in increased abundance of Particulate Matter] which results in decreased expression of FAM46B mRNA (PMID 28106813)
- [the compound results in increased abundance of Particulate Matter] which results in increased expression of FCER2 mRNA (PMID 28106813)
- [the compound results in increased abundance of Particulate Matter] which results in decreased expression of FGD4 mRNA (PMID 33194559)
- [the compound results in increased abundance of Ozone] which results in decreased expression of FGFR4 mRNA (PMID 36412511)

Compound: Air Pollutants (MeSH D000393)
